MNXR107807: D-proline oxidase, perixosomal

Reaction: D-proline + O2 = H2O2 + 1-pyrroline-2-carboxylate
Mass and charge balanced.
Compounds:
- D-proline (MNXM162989; chebi:57726), C5H9NO2, charge 0, SMILES O=C([O-])[C@H]1CCC[NH2+]1
- O2 (MNXM735438; chebi:15379), O2, charge 0, SMILES O=O
- H2O2 (MNXM732620; chebi:16240), H2O2, charge 0, SMILES [H]OO[H]
- 1-pyrroline-2-carboxylate (MNXM957; chebi:39785), C5H7NO2, charge 0, SMILES O=C([O-])C1=[NH+]CCC1
EC numbers: 1.4.3.19 (glycine oxidase); 1.4.3.3 (D-amino-acid oxidase)

The same reaction in each source database:
- BiGG DPROOp (D-proline oxidase, perixosomal): Hydrogen peroxide + H+ + 1-Pyrroline-2-carboxylate = O2 O2 + D-Proline
- KEGG R02894 (D-proline:oxygen oxidoreductase): D-Proline + Oxygen <=> 1-Pyrroline-2-carboxylate + Hydrogen peroxide
- Rhea 78259: D-proline + O2 = 1-pyrroline-2-carboxylate + H2O2
- SABIO-RK 2754: O2 + D-Proline = H2O2 + 1-Pyrroline-2-carboxylate
- ModelSEED rxn02071 (D-Proline:oxygen oxidoreductase; D-Proline:oxygen oxidoreductase (deaminating); R02894): O2 + D-Proline = H2O2 + 1-Pyrroline-2-carboxylate
- VMH DPROOp: O2 + D-proline => h + Hydrogen peroxide + 1-pyrroline-2-carboxylate
- VMH D_PROHOX: O2 + D-proline => h + Hydrogen peroxide + 1-pyrroline-2-carboxylate
- VMH HMR_8608: O2 + D-proline => Hydrogen peroxide + h + 1-pyrroline-2-carboxylate
